# Pyrimidine Deoxyribonucleosides Degradation (SMP0002075, PW002063)

Organism: Escherichia coli
Category: Metabolite Pathway / Metabolic

## Description
The degradation of deoxycytidine starts with deoxycytidine being introduced into the cytosol through either a nupG or nupC symporter. Once inside, it can can be degrade through water,a hydrogen ion and a deoxycytidien deaminsa resultin in the release of a ammonium and a a deoxyuridine. The deoxyuridine is then degraded through a uracil phosphorylase resulting in the release of a deoxyribose 1-phosphate and a uracil. The degradation of thymidine starts with thymidine being introduced into the cytosol through either a nupG or nupC symporter. Thymidine is then degrades through a phosphorylase resulting in the release of a thymine and a deoxyribose 1-phosphate.

## Steps
1. Transport: Deoxycytidine [Periplasmic Space] + Hydrogen Ion [Periplasmic Space] => Hydrogen Ion [Cytosol] + Deoxycytidine [Cytosol]; transporter: Nucleoside permease nupC (nupC)
2. Transport: Deoxycytidine [Periplasmic Space] + Hydrogen Ion [Periplasmic Space] => Hydrogen Ion [Cytosol] + Deoxycytidine [Cytosol]; transporter: Nucleoside permease nupG (nupG)
3. Hydrogen Ion + Deoxycytidine + Water => Ammonium + Deoxyuridine; enzyme: cytidine deaminase (cdd); in Cytosol
4. Phosphate + Deoxyuridine => Deoxyribose 1-phosphate + Uracil; enzyme: thymidine phosphorylase / uracil phosphorylase (deoA); EC 2.4.2.4; in Cytosol
5. Transport: Hydrogen Ion [Periplasmic Space] + Thymidine [Periplasmic Space] => Thymidine [Cytosol] + Hydrogen Ion [Cytosol]; transporter: Nucleoside permease nupC (nupC)
6. Transport: Hydrogen Ion [Periplasmic Space] + Thymidine [Periplasmic Space] => Thymidine [Cytosol] + Hydrogen Ion [Cytosol]; transporter: Nucleoside permease nupG (nupG)
7. Thymidine + Phosphate <=> Deoxyribose 1-phosphate + Thymine; enzyme: thymidine phosphorylase / uracil phosphorylase (deoA)

## Proteins
Cytidine deaminase (cdd, P0ABF6); Thymidine phosphorylase (deoA, P07650); Nucleoside permease nupG (nupG, P0AFF4); Nucleoside permease nupC (nupC, P0AFF2)

## Metabolites
Ammonium; Deoxycytidine; Deoxyribose 1-phosphate; Deoxyuridine; Hydrogen Ion; Phosphate; Thymidine; Thymine; Uracil; Water

## References
PMID 16540542, PMID 8022285, PMID 9205837, PMID 9278503, PMID 7610040, PMID 16738553, PMID 3311747, PMID 2575702, PMID 1567863